Chinmedomics Strategy for Elucidating the Pharmacological Effects and Discovering Bioactive Compounds From Keluoxin Against Diabetic Retinopathy
Chinmedomics Strategy for Elucidating the Pharmacological Effects and Discovering Bioactive Compounds From Keluoxin Against Diabetic Retinopathy. Ling Kong, et al. Front Pharmacol. 2022;13:728256. PMC9008273, F5

Serum metabolic network of potential DR biomarkers after oral administration of KLX based on the KEGG pathway database. The small red circle represents the biomarker detected in the study. The histogram represents the level of metabolites in the blood. Blue represents the control group, red represents the model group, and green represents the KLX-treated group. DR, diabetic retinopathy; KLX, keluoxin; KEGG, Kyoto Encyclopedia of Genes and Genomes.
